E3040 sulfate (cpd08411) in ModelSEED biochemistry

formula C16H16N3O4S2, charge -1, mass 378.0; SMILES CNc1nc2c(Cc3cccnc3)c(C)c(OS(=O)(=O)[O-])c(C)c2s1; InChIKey LPZDTQCWCMPFND-UHFFFAOYSA-M

Synonyms: 5,7-dimethyl-2-(methylamino)-4-[(pyridin-3-yl)methyl]-1,3-benzothiazol-6-yl sulfate; 5,7-dimethyl-2-methylamino-4-(3-pyridylmethyl)-1,3-benzothiazol-6-yl sulfate

KEGG C11594; ChEBI 144583

Formed in:
- H2O [inside] + ATP [inside] + E3040 sulfate [inside] => ADP [inside] + Phosphate [inside] + H+ [inside] + E3040 sulfate [outside] (rxn55041)